S1a-S2a:*-C1y:C1b-C1b
KEGG reaction class RC01704 (atom-type changes at the reaction centre, the different atoms and the matched atoms)

[Substrate-product pairs]
* Glutathione / Aflatoxin B1exo-8,9-epoxide-GSH
* Glutathione / 4-Glutathionyl cyclophosphamide
* Glutathione / (1R)-Hydroxy-(2R)-glutathionyl-1,2-dihydronaphthalene
* Glutathione / (1S)-Hydroxy-(2S)-glutathionyl-1,2-dihydronaphthalene
* Glutathione / (1R)-Glutathionyl-(2R)-hydroxy-1,2-dihydronaphthalene
* Glutathione / 1-Nitro-7-hydroxy-8-glutathionyl-7,8-dihydronaphthalene
* Glutathione / 1-Nitro-7-glutathionyl-8-hydroxy-7,8-dihydronaphthalene
* Glutathione / 1-Nitro-5-hydroxy-6-glutathionyl-5,6-dihydronaphthalene
* Glutathione / 1-Nitro-5-glutathionyl-6-hydroxy-5,6-dihydronaphthalene
* Glutathione / 3,4-Dihydro-3-hydroxy-4-S-glutathionyl bromobenzene
* Glutathione / 2,3-Dihydro-2-S-glutathionyl-3-hydroxy bromobenzene
* Glutathione / 4,5-Dihydro-4-hydroxy-5-S-glutathionyl-benzo[a]pyrene
* Glutathione / 7,8-Dihydro-7-hydroxy-8-S-glutathionyl-benzo[a]pyrene

[Reactions]
* (1R,2S)-Naphthalene 1,2-oxide + Glutathione <=> (1R)-Hydroxy-(2R)-glutathionyl-1,2-dihydronaphthalene (R07002)
* (1S,2R)-Naphthalene 1,2-oxide + Glutathione <=> (1R)-Glutathionyl-(2R)-hydroxy-1,2-dihydronaphthalene (R07003)
* (1S,2R)-Naphthalene 1,2-oxide + Glutathione <=> (1S)-Hydroxy-(2S)-glutathionyl-1,2-dihydronaphthalene (R07004)
* 1-Nitronaphthalene-7,8-oxide + Glutathione <=> 1-Nitro-7-hydroxy-8-glutathionyl-7,8-dihydronaphthalene (R07023)
* 1-Nitronaphthalene-7,8-oxide + Glutathione <=> 1-Nitro-7-glutathionyl-8-hydroxy-7,8-dihydronaphthalene (R07024)
* 1-Nitronaphthalene-5,6-oxide + Glutathione <=> 1-Nitro-5-hydroxy-6-glutathionyl-5,6-dihydronaphthalene (R07025)
* 1-Nitronaphthalene-5,6-oxide + Glutathione <=> 1-Nitro-5-glutathionyl-6-hydroxy-5,6-dihydronaphthalene (R07026)
* Bromobenzene-3,4-oxide + Glutathione <=> 3,4-Dihydro-3-hydroxy-4-S-glutathionyl bromobenzene (R07069)
* Bromobenzene-2,3-oxide + Glutathione <=> 2,3-Dihydro-2-S-glutathionyl-3-hydroxy bromobenzene (R07070)
* Benzo[a]pyrene-4,5-oxide + Glutathione <=> 4,5-Dihydro-4-hydroxy-5-S-glutathionyl-benzo[a]pyrene (R07083)
* Benzo[a]pyrene-7,8-dihydrodiol + Glutathione <=> 7,8-Dihydro-7-hydroxy-8-S-glutathionyl-benzo[a]pyrene + H2O (R07084)
* Aldophosphamide + Glutathione <=> 4-Glutathionyl cyclophosphamide + H2O (R08280)
* Aflatoxin B1-exo-8,9-epoxide + Glutathione <=> Aflatoxin B1exo-8,9-epoxide-GSH (R09409)

[Orthologs]
* glutathione S-transferase [EC:2.5.1.18] (K00799)
* prostaglandin-H2 D-isomerase / glutathione transferase [EC:5.3.99.2 2.5.1.18] (K04097)
* glutathione S-transferase kappa 1 [EC:2.5.1.18] (K13299)
* glutathione S-transferase P [EC:2.5.1.18] (K23790)
